# yncD

Organism: Bacillus subtilis 168
Source: DBTBS 4.1

Genes
Genes Synonyms Direction Genome position Function COG ID
yncD
- 1897149..1898333

 

Operon evidence: Genome analysis; upstream and downstream genes are on the opposite strand
Reference:

Promoters

Binding factor Regulation Location Absolute position Binding seq.(cis-element) Experimental evidence
SigE Promoter ND ND ND Feucht A, et al. (2003): AR DB RG

Terminator

Terminator sequence Absolute position Position from stop codon Free energy [kcal/mol] Downstream of
CTTAAAATGCTGAATCAAAATCCCTCTACCAGAGGGATTTTGTTTTTTCTGA
                    >>>>>>>   <<<<<<<
1897899..1897915
-766..-750
-12.2
yncD
